Ciguatoxins
Homo sapiens, Comparative Toxicogenomics Database, MeSH D002922

Effects on cell and tissue processes:
- Ciguatoxins affects voltage-gated sodium channel activity, in HEK293 Cells (PMID 35026329)
